Regulon: NrdR regulon
Species: Pirellula sp. 1
Database: RegPrecise 3
Biological process: Deoxyribonucleotide biosynthesis
Effector: Deoxyribonucleotides
Regulator family: NrdR
Regulator locus tag: RB8049
Regulog: NrdR - Planctomycetes
Regulator type: Transcription factor
Regulation mode: repressor
Size: 1 genes in 1 operons
Method: comparative genomics reconstruction; positions are relative to the first gene's start codon

Regulated operons:
Operon nrdJ
  Sites: CGCCCACATGTAGTGC at -263 (score 4.5); CCACTACCGGTAGTGA at -231 (score 4.3)
  nrdJ (RB12762): Ribonucleotide reductase of class II (coenzyme B12-dependent) (EC 1.17.4.1)
